Pathway: glycolysis
Organism: Thermodesulfovibrio yellowstonii (strain ATCC 51303 / DSM 11347 / YP87)

Class: Carbohydrate degradation

Sub-pathway: D-glyceraldehyde 3-phosphate from glycerone phosphate
Step 1 of 1: Triosephosphate isomerase, gene tpiA (THEYE_A1144), UniProt B5YL53, EC 5.3.1.1
  D-glyceraldehyde 3-phosphate = dihydroxyacetone phosphate [RHEA:18585]
  Location: Cytoplasm
  Function: Involved in the gluconeogenesis. Catalyzes stereospecifically the conversion of dihydroxyacetone phosphate (DHAP) to D-glyceraldehyde-3-phosphate (G3P).
  Evidence for the pathway: by sequence model
